Pathway figure: Nuclear localization of metabolic enzymes Schematic representation of the major energy metabolism pathways highlighting key enzymes with nuclear localization
Paper: Nuclear functional role of metabolic enzymes and related metabolites: Focus on gene expression regulation. Simona Todisco, et al. Mol Metab. 2025 Oct;100(NA). PMC12396306, F4
Automatic matches of the figure's words to Homo sapiens gene names (unchecked): HK2, F2, PFKFB3, GAPDH, ACSS1, ACSS2, CROT, MDH1, ACLY, CIC, CRAT, CS, MDH2, PDC, ACO2, FH, IDH2

Caption: Nuclear localization of metabolic enzymes Schematic representation of the major energy metabolism pathways highlighting key enzymes with nuclear localization. Metabolic enzymes exhibiting nuclear localization are shown in red. The star indicates that fructose 2,6-bisphosphate (F2,6BP) acts as an activator of PFK1. Abbreviation: HK, HK2 and GK: hexokinase, isoform 2 and glucokinase; G6P: glucose-6-phosphate, F6P: fructose-6-phosphate; PFK1: Phosphofructokinase 1; PFKFB3: isoform of phosphofructokinase 2; F2,6BP: fructose 2,6-bisphosphate; F1,6BP: fructose 1,6-bisphosphate; FBP and FBP1: fructose bisphosphatase and isoform 1; ALDO and ALDOA: aldolase and isoform A; G3p: Glyceraldehyde- 3-phosphate; DHAP: dihydroxyacetone phosphate; GAPDH: Glyceraldehyde- 3-phosphate dehydrogenase; TPI: triose phosphate isomerase; 1,3PPG: 1,3-biphosphoglycerate; 3 PG: 3-phosphoglycerate; 2 PG: 2-phosphoglycerate; ENO: enolase; PEP: phosphoenolpyruvate; PK and PKM2: pyruvate kinase and isoform M2; LDH and LDHA: lactate dehydrogenase and isoform A; PDC: pyruvate dehydrogenase complex; CRAT: carnitine acetyltransferase; CrOT: carnitine octanoyltransferase; CS: citrate synthase; ACO2: aconitase 2; IDH2: isocitrate dehydrogenase 2; αKGDHC: αketoglutarate dehydrogenase complex; SDH: succinate dehydrogenase; FH: fumarase; MDH2: malate dehydrogenase 2; CAC: carnitine/acyl carnitine carrier; CIC: citrate/isocitrate carrier; ACLY: ATP citrate lyase; OAA: oxaloacetate; MDH1: malate dehydrogenase 1; ACSS1 and ACSS2: acetyl CoA synthetase and acyl-CoA synthetase short chain family member 1 and member 2. MOM and MIM refer to the outer and inner mitochondrial membranes, respectively
